N-succinylarginine dihydrolase (astB, b1745, UniProt P76216)

Organism: Escherichia coli K-12 MG1655
EC: 3.5.3.23
Location: Cytoplasmic
General function: Involved in N-succinylarginine dihydrolase activity
Specific function: Catalyzes the hydrolysis of N(2)-succinylarginine into N(2)-succinylornithine, ammonia and CO(2)

Pathways:
Arginine and proline metabolism (ec00330)

Metabolites:
N2-succinyl-L-arginine; Ammonia; Ammonium; Carbon dioxide; Hydrogen ion; N2-Succinyl-L-arginine; N2-Succinyl-L-ornithine; Water

Gene Ontology:
Function: catalytic activity; hydrolase activity; hydrolase activity, acting on carbon-nitrogen (but not peptide) bonds; hydrolase activity, acting on carbon-nitrogen (but not peptide) bonds, in linear amidines; N-succinylarginine dihydrolase activity
Process: arginine metabolic process; cellular amino acid and derivative metabolic process; cellular amino acid metabolic process; cellular metabolic process; glutamine family amino acid metabolic process; metabolic process

References:
PMID 9278503, PMID 16738553, PMID 12003934, PMID 9696779, PMID 14675764, PMID 15703173